MNXR202512: reaction in the MetaNetX namespace

Reaction: reduced [NADPH--hemoprotein reductase] + dodecan-1-ol + O2 = oxidized [NADPH--hemoprotein reductase] + 1,4-dodecanediol + H2O
Not balanced or not checked.

The same reaction in each source database:
- Rhea 76763: dodecan-1-ol + reduced [NADPH--hemoprotein reductase] + O2 = 1,4-dodecanediol + oxidized [NADPH--hemoprotein reductase] + H2O + H(+)
